Organism: Arabidopsis thaliana
EC: 5.2.1.12

## Function
Isomerase involved in the biosynthesis of carotenoids. Catalyzes the cis- to trans-conversion of the 15-cis-bond in 9,15,9'-tri-cis-zeta-carotene.

## Reactions catalysed
9,9',15-Tri-cis-zeta-carotene => (9-cis,9'-cis)-7,7',8,8'-Tetrahydro-psi,psi-carotene

Enzyme or complex: 15-Cis-zeta-carotene isomerase, chloroplastic (15-cis-zeta-carotene isomerase, chloroplastic, Z-ISO, UniProt Q9SAC0)